Published model iMO1056: Folate Metabolism
Organism: Pseudomonas aeruginosa PAO1
8 reactions and 17 genes.
The model file names no subsystems; reactions are grouped by the subsystem or pathway that their identifiers have in BiGG, VMH, KEGG or MetaCyc, so a group may be only a fragment of its pathway.

reaction | equation | compartment | EC | gene rule | PMID
AKP1: alkaline phosphatase (Dihydroneopterin) | 2-Amino-4-hydroxy-6-(erythro-1,2,3-trihydroxypropyl)dihydropteridine triphosphate + 3 H2O -> 2-Amino-4-hydroxy-6-(D-erythro-1,2,3-trihydroxypropyl)-7,8-dihydropteridine + 2 H+ + 3 Phosphate | cytosol | 3.1.3.1 | phoA [PA3296] | -
HPPK: 2-amino-4-hydroxy-6-hydroxymethyldihydropteridine diphosphokinase | 2-Amino-4-hydroxy-6-hydroxymethyl-7,8-dihydropteridine + ATP -> 2-Amino-4-hydroxy-6-hydroxymethyl-7,8-dihydropteridine diphosphate + AMP + H+ | cytosol | - | PA0583 or folK [PA4728] | -
FTHFD: formyltetrahydrofolate deformylase | 10-Formyltetrahydrofolate + H2O -> Formate + H+ + 5,6,7,8-Tetrahydrofolate | cytosol | 3.5.1.10 | purU1 [PA4314] or purU2 [PA5420] | -
GLYCL: Glycine Cleavage System | Glycine + NAD+ + 5,6,7,8-Tetrahydrofolate -> CO2 + 5,10-Methylenetetrahydrofolate + NADH + Ammonium | cytosol | 1.4.4.2, 1.8.1.4, 2.1.2.10 | (gcvH2 [PA2446] and gcvP2 [PA2445] and gcvT2 [PA2442]) or (gcvH1 [PA5214] and gcvP1 [PA5213] and gcvT1 [PA5215]) or (lpd3 [PA4829] and lpdG [PA1587] and lpdV [PA2250]) | -
MTHFD: methylenetetrahydrofolate dehydrogenase (NADP) | 5,10-Methylenetetrahydrofolate + NADP+ <-> 5,10-Methenyltetrahydrofolate + NADPH | cytosol | 1.5.1.5 | folD [PA1796] | -
MTHFC: methenyltetrahydrofolate cyclohydrolase | H2O + 5,10-Methenyltetrahydrofolate <-> 10-Formyltetrahydrofolate + H+ | cytosol | 1.5.1.15, 3.5.4.9 | folD [PA1796] | -
MTHFR2: 5,10-methylenetetrahydrofolate reductase (NADH) | 2 H+ + 5,10-Methylenetetrahydrofolate + NADH -> 5-Methyltetrahydrofolate + NAD+ | cytosol | 1.5.1.20 | metF [PA0430] | -
THFGLUS: Tetrahydrofolate:L-glutamate gamma-ligase (ADP-forming) | ATP + L-Glutamate + 5,6,7,8-Tetrahydrofolate <-> ADP + H+ + Phosphate + Tetrahydrofolyl-[Glu](2) | cytosol | 6.3.2.17 | folC [PA3111] | -